# TPP regulon

Organism: Polaromonas naphthalenivorans CJ2
Source: RegPrecise 3
Regulator type: RNA regulatory element
Size: 1 genes in 1 operons
Method: comparative genomics reconstruction; positions are relative to the first gene's start codon

Regulated operons:
- thiC. Element: GCAGCTTGTCGGGGT... at -204 (score 75.9). Genes: thiC (Pnap_0019): Thiamin biosynthesis protein ThiC.

Biological process: Thiamine biosynthesis
Effector: Thiamine pyrophosphate
Regulator family: RF00059
Regulog: TPP - Comamonadaceae
